Pathway figure: Transmission process of MAPK signaling pathways in cells
Paper: The relationship between MAPK signaling pathways and osteogenic differentiation of periodontal ligament stem cells: a literature review. Xuanning Liu, et al. PeerJ. 2025;13(NA). PMC11967421, F2
Candidate Homo sapiens genes, from OCR of the figure and alias matching: ANGPT1, ANGPT2, ANGPT4, AREG, BDNF, CSF1, EFNA1, EFNA2, EFNA3, EFNA4, EFNA5, EGF, EREG, FGF1, FGF10, FGF16, FGF17, FGF18, FGF19, FGF2, FGF20, FGF21, FGF22, FGF23, FGF3, FGF4, FGF5, FGF6, FGF7, FGF8, FGF9, FLT3LG, HGF, IGF1, IGF2, INS, KITLG, NGF, NTF3, NTF4, PDGFA, PDGFB, PDGFC, PDGFD, PGF, TGFA, VEGFA, VEGFB, VEGFC, VEGFD, GRB2, MAP3K2, MAP3K3, XYLT2, SOS1, SOS2, MTG1, KRAS, HRAS, NRAS, PASK, STK39, MAP3K1, MAP3K13, CDK9, MAP2K4, MAP2K7, MAP2K5, MAP2K6, MAP2K3, MAP2K2, MAP2K1, MAPK8, MAPK9, MAPK7, MAPK3, MAPK1

Caption: The MAPK pathway is a highly conserved tertiary kinase pattern. When the cell is stimulated, this MAP3K, MAP2K, and MAPK can be activated sequentially and jointly regulate a variety of important cellular physiological or pathological processes. Created in BioRender
